S-Adenosyl-L-methionine + Isoscopoletin <=> S-Adenosyl-L-homocysteine + Scoparone
KEGG reaction R12843

Equation
S-Adenosyl-L-methionine + Isoscopoletin <=> S-Adenosyl-L-homocysteine + Scoparone

Compounds
- S-Adenosyl-L-methionine (C00019, C15H22N6O5S)
- S-Adenosyl-L-homocysteine (C00021, C14H20N6O5S)
- Scoparone (C09311, C11H10O4)
- Isoscopoletin (C18079, C10H8O4)

Pathways
- Biosynthesis of various plant secondary metabolites (map00999)

Enzymes
- (EC 2.1.1.-)

Comment
- O-methyltransferase

References
- Kim BG et al. Production of three O-methhylated esculetins with Escherichia coli expressing O-methyltransferase from poplar. Biosci Biotechnol Biochem 70:1269-72 (2006) PMID:16717435
